Category: Intermediate filaments Type IV
Organism: Homo sapiens
Source: HGNC, mainclass

Members (6):
1. INA, NEFH, NEFL, NEFM, NES, SYNM